RGPD2 (RANBP2-like and GRIP domain containing 2)
Signalling relations curated in SPIKE. Organism: Homo sapiens.

- Interacts with: UBE2I (IP) [PMID 17353931]; TOP2A (IP) [PMID 18394993]; PRKN (IP) [PMID 16332688]